(2R,3S)-beta-methylmalyl-CoA (cpd40625) in ModelSEED biochemistry

formula C26H37N7O20P3S, charge -5; SMILES C[C@H](C(=O)SCCNC(=O)CCNC(=O)[C@H](O)C(C)(C)COP(=O)([O-])OP(=O)([O-])OC[C@H]1O[C@@H](n2cnc3c(N)ncnc32)[C@H](O)[C@@H]1OP(=O)([O-])[O-])[C@@H](O)C(=O)[O-]; InChIKey OTENCPQKSBPYCM-IGVLTWCCSA-I

Synonyms: L-erythro-3-methylmalyl-coenzyme A

ChEBI 75634

Consumed in:
- (2R,3S)-beta-methylmalyl-CoA <=> Glyoxalate + Propionyl-CoA (rxn50787)
- (2R,3S)-beta-methylmalyl-CoA <=> H2O + Mesaconyl-CoA (rxn50788)